MNXR159925: O antigen group O:3 10 flippase

Reaction: Periplasmic O antigen group O:3 10 repeat unit on undecaprenyl diphosphate carrier (MNXM1094354) [side 1] = Periplasmic O antigen group O:3 10 repeat unit on undecaprenyl diphosphate carrier (MNXM1094354) [side 2]
Mass and charge balanced. Transport between compartments.
Compounds:
- Periplasmic O antigen group O:3 10 repeat unit on undecaprenyl diphosphate carrier (MNXM1094354; biggM:udcdpgal_a1_3_rmn_a1_4_manac)

The same reaction in each source database:
- BiGG OA3_10F (O antigen group O:3 10 flippase): Periplasmic O antigen group O:3 10 repeat unit on undecaprenyl diphosphate carrier [periplasm] = Periplasmic O antigen group O:3 10 repeat unit on undecaprenyl diphosphate carrier [cytosol]
